MNXR132943: reaction in the MetaNetX namespace

Reaction: 2,2'-azino-bis-(3-ethylbenzothiazoline-6-sulfonate) (MNXM14106) + H2O2 (MNXM732620) = Oxidized 2,2'-azino-bis(3-ethylbenzthiazoline-6-sulfonic acid) (MNXM163873) + 2 H2O (WATER)
Not balanced or not checked.
Compounds:
- 2,2'-azino-bis-(3-ethylbenzothiazoline-6-sulfonate) (MNXM14106; metacycM:CPD-12796), C18H16N4O6S4, charge -2, SMILES CCN1C2=C(C=C(S(=O)(=O)[O-])C=C2)S/C1=N\N=C1\SC2=C(C=CC(S(=O)(=O)[O-])=C2)N1CC
- H2O2 (MNXM732620; chebi:16240), H2O2, charge 0, SMILES [H]OO[H]
- Oxidized 2,2'-azino-bis(3-ethylbenzthiazoline-6-sulfonic acid) (MNXM163873; sabiorkM:20867)
- H2O (WATER; mnx:WATER), H2O, charge 0, SMILES [H]O[H]
EC numbers: 1.11.1; 1.11.1.14 (lignin peroxidase); 1.11.1.16 (versatile peroxidase); 1.11.1.7 (peroxidase); 1.11.2.1 (unspecific peroxygenase)

The same reaction in each source database:
- SABIO-RK 6779: H2O2 + 2,2'-Azino-bis(3-ethylbenzthiazoline-6-sulfonic acid) = 2 H2O + Oxidized 2,2'-azino-bis(3-ethylbenzthiazoline-6-sulfonic acid)
